RNF6: pathway-derived functional interactions
Reactome functional interaction network. Organism: Homo sapiens.

- RNF6 is acted on by [expression control] NFYA, NFYB.